Organism: Buchnera aphidicola subsp. Acyrthosiphon pisum (strain Tuc7)

Sub-pathway: L-ornithine from N(2)-acetyl-L-ornithine (linear)
Step 1 of 1: Acetylornithine deacetylase, gene argE (BUAPTUC7_047), UniProt B8D6V9, EC 3.5.1.16
  N(2)-acetyl-L-ornithine + H2O = L-ornithine + acetate [RHEA:15941]
  Cofactors: Zn(2+), Co(2+), glutathione
  Location: Cytoplasm
  Evidence for the pathway: by sequence model

Sub-pathway: L-arginine from L-ornithine and carbamoyl phosphate
Step 2 of 3: Argininosuccinate synthase, gene argG (BUAPTUC7_050), UniProt B8D6W2, EC 6.3.4.5
  L-citrulline + L-aspartate + ATP = 2-(N(omega)-L-arginino)succinate + AMP + diphosphate + H(+) [RHEA:10932]
  Location: Cytoplasm
  Evidence for the pathway: by sequence model

Sub-pathway: N(2)-acetyl-L-ornithine from L-glutamate
Step 2 of 4: Acetylglutamate kinase, gene argB (BUAPTUC7_049), UniProt B8D6W1, EC 2.7.2.8
  N-acetyl-L-glutamate + ATP = N-acetyl-L-glutamyl 5-phosphate + ADP [RHEA:14629]
  Location: Cytoplasm
  Evidence for the pathway: by sequence model
Step 3 of 4: N-acetyl-gamma-glutamyl-phosphate reductase, gene argC (BUAPTUC7_048), UniProt B8D6W0, EC 1.2.1.38
  N-acetyl-L-glutamate 5-semialdehyde + phosphate + NADP(+) = N-acetyl-L-glutamyl 5-phosphate + NADPH + H(+) [RHEA:21588]
  Location: Cytoplasm
  Function: Catalyzes the NADPH-dependent reduction of N-acetyl-5-glutamyl phosphate to yield N-acetyl-L-glutamate 5-semialdehyde.
  Evidence for the pathway: by sequence model

Pathway: L-arginine biosynthesis (amino-acid biosynthesis) in Buchnera aphidicola subsp. Acyrthosiphon pisum (strain Tuc7).
